Organism: Bos taurus
Type: enzyme
EC: 3.5.4.4
General function: Nucleotide transport and metabolism
Specific function: Catalyzes the hydrolytic deamination of adenosine and 2-deoxyadenosine (By similarity). Plays an important role in purine metabolism and in adenosine homeostasis (By similarity). Modulates signaling by extracellular adenosine, and so contributes indirectly to cellular signaling events (By similarity). Acts as a positive regulator of T-cell coactivation, by binding DPP4 (By similarity). Its interaction with DPP4 regulates lymphocyte-epithelial cell adhesion (By similarity). Enhances dendritic cell immunogenicity by affecting dendritic cell costimulatory molecule expression and cytokines and chemokines secretion (PubMed:23240012). Enhances CD4+ T-cell differentiation and proliferation (By similarity). Acts as a positive modulator of adenosine receptors ADORA1 and ADORA2A, by enhancing their ligand affinity via conformational change (By similarity). Stimulates plasminogen activation (By similarity). Plays a role in male fertility (By similarity). Plays a protective role in early postimplantation embryonic development (By similarity).

Reactions
Adenosine + Water => Inosine + Ammonia
Deoxyadenosine + Water <=> Deoxyinosine + Ammonia

Associated metabolites
Adenosine; Inosine

Protein: Adenosine deaminase (gene ADA, UniProt P56658, BMDBP00839)